Citric Acid Cycle in Escherichia coli O83:H1 str. NRG 857C
Subsystem of iNRG857_1313, a genome-scale metabolic model of Escherichia coli O83:H1 str. NRG 857C. It holds 14 reactions and 21 genes.

- 2-Demethylmenaquinol 8 + Fumarate → 2-Demethylmenaquinone 8 + Succinate in the cytosol. Fumarate reductase (EC 1.3.99.1), encoded by NRG857_21125 and NRG857_21130 and NRG857_21135 and NRG857_21140.
- ATP + CoA + Succinate ⇌ ADP + Phosphate + Succinyl-CoA in the cytosol. Succinyl-CoA synthetase (ADP-forming) (EC 6.2.1.5), encoded by sucC and NRG857_03245.
- Fumarate + H2O ⇌ L-Malate in the cytosol. Fumarase (EC 4.2.1.2), encoded by NRG857_08075 or fumC.
- L-Malate + NAD+ ⇌ H+ + NADH + Oxaloacetate in the cytosol. Malate dehydrogenase (EC 1.1.1.37, 1.1.1.299), encoded by NRG857_16015.
- Acetyl-CoA + H2O + Oxaloacetate → Citrate + CoA + H+ in the cytosol. Citrate synthase (EC 2.3.3.16, 2.3.3.1, 2.3.3.3), encoded by gltA.
- Citrate ⇌ Cis-Aconitate + H2O in the cytosol. Aconitase (half-reaction A, Citrate hydro-lyase) (EC 4.2.1.3), encoded by NRG857_00615 or NRG857_06560.
- Cis-Aconitate + H2O ⇌ Isocitrate in the cytosol. Aconitase (half-reaction B, Isocitrate hydro-lyase) (EC 4.2.1.3), encoded by NRG857_00615 or NRG857_06560.
- Isocitrate + NADP+ ⇌ 2-Oxoglutarate + CO2 + NADPH in the cytosol. Isocitrate dehydrogenase (NADP) (EC 1.1.1.42), encoded by NRG857_05485.
- 2-Oxoglutarate + CoA + NAD+ → CO2 + NADH + Succinyl-CoA in the cytosol. 2-Oxogluterate dehydrogenase (EC 1.2.1.52, 2.3.1.61, 1.8.1.4, 1.2.4.2), encoded by NRG857_00605 and sucA and NRG857_03235.
- Citrate → Acetate + Oxaloacetate in the cytosol. Citrate lyase (EC 4.1.3.6), encoded by (NRG857_02795 and NRG857_02800 and NRG857_02805) and citX.
- L-Malate + O2 ⇌ Hydrogen peroxide + Oxaloacetate in the cytosol. Malate oxidase (EC 1.1.5.4), no gene assigned.
- L-Malate + Ubiquinone-8 → Oxaloacetate + Ubiquinol-8 in the cytosol. Malate dehydrogenase (ubiquinone 8 as acceptor), encoded by NRG857_11215.
- L-Malate + Menaquinone 8 → Menaquinol 8 + Oxaloacetate in the cytosol. Malate dehydrogenase (menaquinone 8 as acceptor), encoded by NRG857_11215.
- Fumarate + Menaquinol 8 → Menaquinone 8 + Succinate in the cytosol. Fumarate reductase, encoded by NRG857_21125 and NRG857_21130 and NRG857_21135 and NRG857_21140.